Pathway figure: Feed-forward regulation of NOX-1 expression in beta cells
Paper: NOX, NOX Who is There? The Contribution of NADPH Oxidase One to Beta Cell Dysfunction. David A. Taylor-Fishwick. Front Endocrinol (Lausanne). 2013;4:40. PMC3615241, Figure 2
Text mining of the figure suggests these Homo sapiens genes: MAPK1, PRKCE, PRKD3, PRKCQ, DSP, PRKCD, VSX1, MAPK3, PRKCZ, PRKCA, NOX1, PRKCI, AKT3, PRKCH, RAC2, HMOX2, PRKCG, PRKCB, CCL2, RHOG, AKT2, RAC3, MAPK10, RAC1, AKT1, MAPK9, MAPK8

Caption: Feed-forward regulation of NOX-1 expression in beta cells. (A) Experimental approach to demonstrate a feed-forward regulation of NOX-1 in beta cells that involves NOX activity and cellular redox state. Inhibition of NADPH oxidase activity (purple box) with either a selective NOX-1/4 pyrazolopyridine dione inhibitor (PPD) or general inhibitors apocynin (Apo), diphenylene iodonium (DPI) blocks NOX-1 gene and protein expression initiated by pro-inflammatory cytokine (PIC) stimulation. This suggests NADPH oxidase activity regulates NOX-1 expression. Neutralization of ROS with general anti-oxidants (green box) glutathione-ethyl ester (GEE) or butylated hydroxyanisole (BHA) inhibited PIC-stimulated NOX-1. Conversely, direct elevation of ROS with pro-oxidants (red box) hydrogen peroxide (H2O2) or pyocyanin, upregulated NOX-1 expression. This places ROS elevation in a pathway regulating NOX-1 expression. Interruption of Src-kinase signaling with inhibitor PP2 blocked NOX-1 expression induced by pro-oxidant or PIC-stimulation. Interruption was not observed using the control (inactive) compound PP3. This indicates that activation of Src-kinase signaling that leads to NOX-1 gene transcription is a consequence of elevated ROS. Beta cell dysfunction, as measured by increase in apoptosis and loss of glucose-stimulated-insulin-secretion (GSIS), follows sustained elevation of ROS. (B) Candidate effectors of Src-kinase activation are shown along with selective inhibitors (italics), which are available to map key contributing pathways. In terms of disease pathology, self-sustaining NOX-1 would lead to unbridled ROS generation, oxidative stress, and induce beta cell dysfunction/destruction. Consequently, this pathway has potential for high impact therapeutic intervention.
